iACB23LX: Novel high-quality model of A. baumannii ATCC 17978 (BioModels MODEL2309120001): Lipopolysaccharide biosynthesis
Organism: Acinetobacter baumannii ATCC 17978
13 reactions and 13 genes.

1. Arabinose-5-phosphate isomerase, EC 5.3.1.13
   D-Ribulose 5-phosphate <=> D-Arabinose 5-phosphate  (cytosol)
   Genes: YP_001084266.1

2. 3-deoxy -D-manno-octulosonic -acid 8-phosphate synthase, EC 2.5.1.55
   D-Arabinose 5-phosphate + H2O + Phosphoenolpyruvate => 3-Deoxy-D-manno-octulosonate 8-phosphate + Phosphate  (cytosol)
   Genes: YP_001084928.2

3. 3-deoxy-manno-octulosonate-8-phosphatase, EC 3.1.3.45
   H2O + 3-Deoxy-D-manno-octulosonate 8-phosphate => 3-Deoxy-D-manno-2-octulosonate + Phosphate  (cytosol)
   Genes: YP_001084267.1

4. 3-deoxy-manno-octulosonate cytidylyltransferase, EC 2.7.7.38
   CTP + 3-Deoxy-D-manno-2-octulosonate => CMP-3-deoxy-D-manno-octulosonate + Diphosphate  (cytosol)
   Genes: YP_001084586.2

5. 3-deoxy-D-manno-octulosonic acid transferase, EC 2.4.99.12
   CMP-3-deoxy-D-manno-octulosonate + 2,3,2'3'-Tetrakis(beta-hydroxymyristoyl)-D-glucosaminyl-1,6-beta-D-glucosamine 1,4'-bisphosphate => CMP + H+ + KDO-lipid IV(A)  (cytosol)
   Genes: YP_001086304.1

6. 3-deoxy-D-manno-octulosonic acid transferase, EC 2.4.99.13
   CMP-3-deoxy-D-manno-octulosonate + KDO-lipid IV(A) => CMP + H+ + KDO(2)-lipid IV(A)  (cytosol)
   Genes: YP_001086304.1

7. UDP-N-acetylglucosamine acyltransferase, EC 2.3.1.129
   (R)-3-Hydroxytetradecanoyl-[acyl-carrier protein] + UDP-N-acetyl-D-glucosamine <=> Acyl carrier protein + UDP-3-O-(3-hydroxytetradecanoyl)-N-acetylglucosamine  (cytosol)
   Genes: YP_001083859.1

8. UDP-3-O-acetylglucosamine deacetylase, EC 3.5.1.108
   H2O + UDP-3-O-(3-hydroxytetradecanoyl)-N-acetylglucosamine => Acetate + UDP-3-O-(3-hydroxytetradecanoyl)-D-glucosamine  (cytosol)
   Genes: YP_001086321.1

9. UDP-3-O-(3-hydroxymyristoyl)glucosamine acyltransferase, EC 2.3.1.191
   (R)-3-Hydroxytetradecanoyl-[acyl-carrier protein] + UDP-3-O-(3-hydroxytetradecanoyl)-D-glucosamine => Acyl carrier protein + H+ + UDP-2,3-bis(3-hydroxytetradecanoyl)glucosamine  (cytosol)

10. Lipid A disaccaride synthase, EC 2.4.1.182
   2,3-Bis(3-hydroxytetradecanoyl)-beta-D-glucosaminyl 1-phosphate + UDP-2,3-bis(3-hydroxytetradecanoyl)glucosamine => H+ + Lipid A Disaccharide + UDP  (cytosol)
   Genes: YP_001084697.1

11. Tetraacyldisaccharide 4'kinase, EC 2.7.1.130
   ATP + Lipid A Disaccharide => ADP + H+ + 2,3,2'3'-Tetrakis(beta-hydroxymyristoyl)-D-glucosaminyl-1,6-beta-D-glucosamine 1,4'-bisphosphate  (cytosol)
   Genes: YP_001084585.1

12. octadecanoyl-[acyl-carrier protein]:KDO2-lipid-IVA O-octadecanoyltransferase
   H. pylori KDO2-lipid IVA + Octadecanoyl-[acyl-carrier protein]; => Stearoyl-KDO2-lipid IVA; + Acyl carrier protein  (cytosol)
   Genes: YP_001085628.1 or YP_001084285.1 or YP_001083488.1

13. KDO2-lipid-A,2-oxoglutarate:oxygen oxidoreductase (ester-linked acyl 2-hydroxylase)
   KDO(2)-lipid (_c + 2-Oxoglutarate + O2 => (S)-2-Hydroxymyristate-modified lipid A + Succinate + CO2  (cytosol)
   Genes: YP_001083376.1